Candidate Homo sapiens genes, from OCR of the figure and alias matching: STAT3, NFKB1, NFKB2, REL, RELA, RELB

Caption: Schematic illustration of lincRNACox2-mediated macrophage inhibition of H37Ra proliferation. Overexpression of lincRNACox2 after H37Ra infection suppressed the proliferation of H37Ra via various mechanisms, including cytokines production and enhancement of oxygen/nitrogen metabolism. lincRNACox2, long intergenic non-coding cyclooxygenase 2 RNA.
Paper: Inflammatory response is modulated by lincRNACox2 via the NF-κB pathway in macrophages infected by Mycobacterium tuberculosis. Danye Li, et al. Mol Med Rep. 2020 Jun;21(6):2513-2521. PMC7185307, F7
Pathway figure: LincRNACox2-mediated macrophage inhibition of H37Ra proliferation
